MNXR175965: RXN-11229.c

Reaction: (11Z)-eicosenoate (MNXM1107952) = (9Z)-octadecenoate (MNXM1364393)
Not balanced or not checked.
Compounds:
- (11Z)-eicosenoate (MNXM1107952; chebi:32426), C20H37O2, charge -1, SMILES CCCCCCCC/C=C\CCCCCCCCCC(=O)[O-]
- (9Z)-octadecenoate (MNXM1364393; chebi:30823), C18H33O2, charge -1, SMILES CCCCCCCC/C=C\CCCCCCCC(=O)[O-]

The same reaction in each source database:
- ModelSEED rxn21502 (RXN-11229.c): Oleate = Icosenoic acid
